Reaction: sphing-4-enine 1-phosphate (MNXM1104091) + H2O (WATER) = sphing-4-enine (MNXM1364420) + H(+) (MNXM1) + phosphate (MNXM9)
Mass and charge balanced.
Compounds:
- sphing-4-enine 1-phosphate (MNXM1104091; chebi:60119), C18H37NO5P, charge -1, SMILES CCCCCCCCCCCCC/C=C/[C@@H](O)[C@@H]([NH3+])COP(=O)([O-])[O-]
- H2O (WATER; mnx:WATER), H2O, charge 0, SMILES [H]O[H]
- sphing-4-enine (MNXM1364420; chebi:26743), C18H37NO2, charge 0, SMILES CCCCCCCCCCCCCC=C[C@@H](O)[C@@H](N)CO
- H(+) (MNXM1; mnx:PROTON), H, charge 1, SMILES [H+]
- phosphate (MNXM9; chebi:43474), HO4P, charge -2, SMILES [H]OP(=O)([O-])[O-]

The same reaction in each source database:
- BiGG: Phosphate + Sphingosine cytosol = H2O H2O + Sphingosine 1-phosphate
- BiGG: H+ + Phosphate + Sphingosine cytosol = H2O H2O + Sphingosine 1-phosphate
- SABIO-RK: H2O + Sphingosine 1-phosphate = Phosphate + Sphingosine

Names: Phosphatidate Phosphatase; Sphingosine 1-phosphate phosphatase; Sphingoid base-phosphate phosphatase (sphingosine 1-phosphate); Sphingoid base-phosphate phosphatase (sphinganine 1-phosphatase), endoplasmic reticulum; phosphatidate phosphatase; lipid-phosphate phosphatase
EC numbers: 3.1.3.4 (phosphatidate phosphatase); 3.1.3.76 (lipid-phosphate phosphatase)
Source identifiers: BiGG HMR_0783, BiGG SBPP3, BiGG SBPP3_1, BiGG SBPP3er, SABIO-RK 6097
MetaNetX MNXR195569
